Possible Homo sapiens genes, matched automatically to the figure's text: FASN, APOD, APOE, DDHD2

Caption: Glial-neuronal lipid transfer during physiological and pathological conditions. During physiological conditions (A), the exchange of lipids between glia and neurons is mediated by apolipoprotein D/E (APOD/E) particles or other protein carriers such as albumin. In glia, fatty acids generated by fatty acid synthase (FASN) and converted into triacylglycerols (TAGs) via diacylglycerol acyltransferase (DGAT) can be remobilized from lipid droplets (LDs) by adipose triglyceride lipase (ATGL) for transfer to neurons or to enter mitochondria for fatty acid oxidation (FAO). In neurons, ATGL and DDHD Domain-Containing 2 (DDHD2) ensure that TAG lipolysis approximately matches TAG synthesis, preventing LD accumulation and ensuring the FA supply for neuronal functions such as membrane synthesis. Under pathological conditions (B), mitochondrial dysfunction in neurons is associated with high reactive oxygen species (ROS) that trigger c-Jun N-terminal Kinase (JNK) and sterol regulatory element-binding protein (SREBP) signalling, which increases FASN synthesis of FAs and in some circumstances leads to ectopic neuronal LDs. Excess neuronal FAs are secreted from neurons via ATP-binding cassette (ABC) A transporters and APOD/E particles, taken up by glia via endocytosis and trafficked through the endolysosomal pathway and ER via DGAT into glial LDs. Glial LDs may protect against lipotoxicity and high reactive oxygen species (ROS) via multiple non-mutually exclusive mechanisms (). In neurons during pathological conditions, altered TAG metabolism and ectopic LDs may contribute to dysfunction and neurodegeneration (axonal dotted line).
Paper: Functions of Stress-Induced Lipid Droplets in the Nervous System. Eva Islimye, et al. Front Cell Dev Biol. 2022;10:863907. PMC9047859, F2
Pathway figure: Functions of Stress-Induced Lipid Droplets in the Nervous System
